TUBA4B: pathway-derived functional interactions
Reactome functional interaction network. Organism: Homo sapiens.

- TUBA4B is functionally linked, without direction, to [same complex, shared input] TBCB, TBCC, TBCD, TBCE, TUBB1, TUBB2A, TUBB2B, TUBB3, TUBB4A, TUBB4B, TUBB6.
- TUBA4B is functionally linked, without direction, to [same complex] CCT2, CCT3, CCT4, CCT5, CCT6A, CCT7, CCT8, TCP1.